LiuR regulon
Ralstonia eutropha H16, RegPrecise 3

Biological process: Branched-chain amino acid degradation
Regulator family: MerR
Regulator locus tag: H16_A0165
Regulog: LiuR - Ralstonia
Regulator type: Transcription factor
Size: 20 genes in 5 operons
Method: comparative genomics reconstruction; positions are relative to the first gene's start codon

Regulated operons:
Operon h16_A0164
  Sites: ATTGACGTTTACGTTAGC at -130 (score 6.3); GTTTACGTTAGCGTCAAC at -124 (score 5.5)
  h16_A0164 (H16_A0164): Metallo-beta-lactamase family protein
Operon paaH
  Sites: ATTGACGTTTACGTAAAC at -53 (score 6.6); GTTTACGTAAACGGCAAC at -47 (score 5.1)
  paaH (H16_A0602): 3-hydroxyacyl-CoA dehydrogenase
Operon paaI-liuA-aceK-cah-ivdA-h16_A0171-ivdC-h16_A0173-h16_A0174-h16_A0175-h16_A0176-liuB-h16_A0178-liuC
  Sites: ATTGACGTTTACGTAAAC at -93 (score 6.6); GTTTACGTAAACGTCAAT at -87 (score 5.3)
  paaI (H16_A0166): Phenylacetic acid degradation-related protein
  liuA (H16_A0167): Isovaleryl-CoA dehydrogenase (EC 1.3.99.10); Butyryl-CoA dehydrogenase (EC 1.3.99.2)
  aceK (H16_A0168): Isocitrate dehydrogenase phosphatase (EC 2.7.11.5)/kinase (EC 3.1.3.-)
  cah (H16_A0169): Carbonic anhydrase (EC 4.2.1.1)
  ivdA (H16_A0170): Acetyl-CoA C-acyltransferase (EC 2.3.1.16)
  h16_A0171 (H16_A0171): Dehydrogenases with different specificities (related to short-chain alcohol dehydrogenases)
  ivdC (H16_A0172): Isovaleryl-CoA dehydrogenase (EC 1.3.99.10); Butyryl-CoA dehydrogenase (EC 1.3.99.2)
  h16_A0173 (H16_A0173): 2-Hydroxychromene-2-carboxylate isomerase
  h16_A0174 (H16_A0174): Putative phosphatase YieH
  h16_A0175 (H16_A0175): hypothetical protein
  h16_A0176 (H16_A0176): Maleylacetoacetate isomerase (EC 5.2.1.2) / Glutathione S-transferase
  liuB (H16_A0177): Methylcrotonyl-CoA carboxylase carboxyl transferase subunit (EC 6.4.1.4)
  h16_A0178 (H16_A0178): Dienelactone hydrolase or related enzyme
  liuC (H16_A0179): Methylglutaconyl-CoA hydratase (EC 4.2.1.18)
Operon liuR
  Sites: GTTGACGCTAACGTAAAC at -99 (score 6.4); GCTAACGTAAACGTCAAT at -93 (score 4.8)
  liuR (H16_A0165): Transcriptional regulator, MerR family
Operon mcm-hit-paaH1
  Sites: CTTTACGTTAACGTCAAC at -139 (score 6); GTTAACGTCAACGTCATA at -133 (score 4.2)
  mcm (H16_A0280): Methylmalonyl-CoA mutase (EC 5.4.99.2)
  hit (H16_A0281): Bis(5'-nucleosyl)-tetraphosphatase (asymmetrical) (EC 3.6.1.17)
  paaH1 (H16_A0282): 3-hydroxybutyryl-CoA dehydrogenase (EC 1.1.1.157)
